homatropine
Rattus norvegicus, Comparative Toxicogenomics Database, MeSH C100236

Effects on cell and tissue processes:
- homatropine inhibits the reaction [Sarin results in decreased visual perception], in Pupil (PMID 28903494)
- homatropine inhibits the reaction [VX-agent results in decreased visual perception], in Pupil (PMID 28903494)
